metolachlor
Cricetulus griseus, Comparative Toxicogenomics Database, MeSH C051786

Effects on cell and tissue processes:
- metolachlor results in increased negative regulation of cell population proliferation, in CHO Cells (PMID 28531659)
